RTF1: innate immunity interactions
Curated in InnateDB. Organism: Homo sapiens.

- APP physically associates with RTF1 (physical association). protein array, PMID 21832049